Pathway figure: Wnt signaling: a promising target for osteoarthritis therapy
Paper: Wnt signaling: a promising target for osteoarthritis therapy. Yudan Wang, et al. Cell Commun Signal. 2019;17:97. PMC6697957, F1
Automatic matches of the figure's words to Homo sapiens gene names (unchecked): FRZB, APC, CTNNB1, MMP3, ACAN, COL2A1, SOX6, SOX9, RUNX2, SOST, LRP5
Automatic matches of the figure's words to Mus musculus gene names (unchecked): Frzb, Apc, Ctnnb1, Mmp3, Adamts4, Adamts5, Acan, Col2a1, Sox6, Sox9, Runx2, Sost, Lrp5

Caption: The signaling transduction cascades and cell-specific role of β-catenin-dependent canonical Wnt signaling pathway in regulating chondrocyte, synovial cells and osteoblast metabolism, whereby mediating the process of cartilage degradation, synovium inflammation, as well abnormally activited subchondral bone remodelling in OA development. Events induced by Wnt or β-catenin targeted angonist of antagonist/inhibitor, including DKK1, WISP-1, FRZB, SOST and Fibutlin-4, are marked with event-specific colored line or arrows
